MNXR133634: L-xylulose reductase

Reaction: Unknown + NADPH = methylglyoxal + NADP(+)
Not balanced or not checked.
Compounds:
- Unknown (MNXM1104963; sabiorkM:7)
- NADPH (MNXM738702; chebi:57783), C21H26N7O17P3, charge -4, SMILES NC(=O)C1=CN([C@@H]2O[C@H](COP(=O)([O-])OP(=O)([O-])OC[C@H]3O[C@@H](N4C=NC5=C4N=CN=C5N)[C@H](OP(=O)([O-])[O-])[C@@H]3O)[C@@H](O)[C@H]2O)C=CC1
- methylglyoxal (MNXM310; chebi:17158), C3H4O2, charge 0, SMILES CC(=O)C=O
- NADP(+) (MNXM5; chebi:58349), C21H25N7O17P3, charge -3, SMILES NC(=O)C1=CC=C[N+]([C@@H]2O[C@H](COP(=O)([O-])OP(=O)([O-])OC[C@H]3O[C@@H](N4C=NC5=C4N=CN=C5N)[C@H](OP(=O)([O-])[O-])[C@@H]3O)[C@@H](O)[C@H]2O)=C1
EC numbers: 1.1.1.10 (L-xylulose reductase)

The same reaction in each source database:
- SABIO-RK 8026: NADP+ + Methylglyoxal = Unknown + H+ + NADPH
